salvianin biosynthesis

Organisms with evidence: Perilla frutescens, Salvia splendens
Source: MetaCyc

Identifier: PWY-5268
Pathway class: Anthocyanin Biosynthesis
Part of: superpathway of anthocyanin biosynthesis (from pelargonidin 3-O-glucoside)
Linked pathways: pelargonidin-3-O-β-D-glucoside -> anthocyanin biosynthesis
Expected taxonomic range: Magnoliopsida
References: PMID 16616872, 10712525, 11809447, 9681034, 11598135, 12578391, 15165190, 10066805, 10845463

Summary:
General Background

Polyacylated anthocyanins are widespread among flowering plants [Honda02] as exemplified by salvianin (this pathway) [Kondo89] and malonylshisonin ( shisonin biosynthesis) [Takeda86a], which are found in Labiatae and by cyanidin 3-O-(3'',6''-O-dimalonyl-β-glucopyranoside) [Nakayama97], which has been detected in the Asteraceae.

The varying flower coloration of Salvia has been investigated and found to be dependent on the distribution of anthocyanins, or more precisely of the backbone compounds that formed those anthocyanins. Red to pink-coloured flowers contain pelargonidin derived anthocyanins whereas blue and violet flowers are composed of delphinidin and cyanidin building blocks, respectively [PMID 11809447].

Salvianin, the predominant anthocyanin causing the scarlet flower coloration of Salvia splendens has two malonyl groups linked to the 4" and 6"-hydroxyl groups of the 5-glucosyl moiety [PMID 11809447] [Kondo89]. Its biosynthesis represents a species-specific variety of the decoration of pelargonin (compare pelargonidin conjugates biosynthesis) that involves glucosylation and aromatic and aliphatic acylation to increase stability, solubility and color variation of the chromophoric anthocyanins [PMID 10066805] [PMID 10845463] [Heller94].

About This Pathway

Pelargonidin 3-O-β-D-glucoside represents the starting compound that is stepwise converted into bisdemalonylsalvianin, the precursor for the aliphatic acylation with malonyl-CoA. Those reactions involve 5-O-glucosylation [PMID 10066805] and 3-aromatic acylation with caffeic acid [Fujiwara98] [PMID 10845463] which may proceed via two parallel pathway branches. The exact metabolic succession is not known and possibly will depend on the species involved.

Bisdemalonylsalvianin is further malonylated twice on its 5-O-glucosidic moiety which is carried out by two different regio-specific malonyltransferases [PMID 11598135] [PMID 15165190]. Both acyltransferases belong to the BAHD group [PMID 16616872] that constitutes a large family of acyl CoA-utilizing enzymes of high catalytic versatility which often includes numerous homologs of unknown biochemical functions [PMID 10712525]. Although acetyltransferases show low similarities with each other they possess highly conserved sequences indicating the evolvement from a common ancestral gene [PMID 9681034].

The reaction mechanism of the first enzyme, i.e. malonyl-CoA: anthocyanin 5-O-glucoside-6'''-O-malonyltransferase (Ss5MaT1) producing monodemalonylsalvianin has been studied in detail revealing a ternary complex mechanism where both substrates and the enzyme must form a complex before catalysis can take place [PMID 12578391]. The second malonylation forming salvianin is catalyzed by malonyl CoA: anthocyanin 5-O-glucoside-4'''-O-malonyltransferase (Ss5MaT2), an enzyme that despite its close substrate similarity evolved from a different branch of the BAHD family [PMID 15165190]. This enzyme is more related to acetyl-CoA:benzylalcohol acetyltransferase (BEAT) and thus differs from Ss5MaT1 associated with the anthocyanin acyltransferase (AAT) family.

Reaction steps:
1. UDP-α-D-glucose + pelargonidin-3-O-β-D-glucoside => pelargonidin-3,5-di-O-β-D-glucoside + UDP + H+ (EC 2.4.1.-; RXN-7828)
   enzyme: UDP-D-glucose:pelargonidin-3-O-β-D-glucoside 5-O-glucosyltransferase, gene not recorded; inhibited by p-chloromercuribenzoate
   enzyme: UDP-D-glucose:pelargonidin-3-O-beta-D-glucoside 5-O-glucosyltransferase [Glandularia x hybrida], encoded by HGT8
   enzyme: UDP-D-glucose:pelargonidin-3-O-beta-D-glucoside 5-O-glucosyltransferase [Perilla frutescens], encoded by PF3R4
2. pelargonidin-3-O-β-D-glucoside + (E)-caffeoyl-CoA => pelargonidin 3-O-β-D-caffeoylglucoside + coenzyme A + H+ (EC 2.3.1.-; RXN-7997)
   enzyme: pelargonidin 3-O-glucoside 6''-O-caffeoyltransferase, gene not recorded (protein anthocyanidin glucoside 6''-O-acyltransferase); inhibited by calcium chloride, copper sulfate, iron(II) sulfate, p-chloromercuribenzoate, zinc dichloride
   enzyme: caffeoyl-CoA:pelargonidin-3-O-β-D-glucoside-6''-O-acyltransferase [Perilla frutescens], encoded by AT208 (Q9MBC1); inhibited by diethylpyrocarbonate, N-ethylmaleimide, p-chloromercuribenzoate, Al3+, Zn2+
3. UDP-α-D-glucose + pelargonidin 3-O-β-D-caffeoylglucoside => bisdemalonylsalvianin + UDP (EC 2.4.1.-; RXN-8140)
   no enzyme is linked to this step in the database
4. pelargonidin-3,5-di-O-β-D-glucoside + (E)-caffeoyl-CoA => bisdemalonylsalvianin + coenzyme A (EC 2.3.1.-; RXN-8138)
   enzyme: caffeoyl-CoA:pelargonidin-3,5-diglucoside-6''-O-acyltransferase [Perilla frutescens], encoded by AT208 (Q9MBC1); inhibited by diethylpyrocarbonate, Zn2+, Al3+, N-ethylmaleimide, p-chloromercuribenzoate
   follows step 1
5. bisdemalonylsalvianin + malonyl-CoA => coenzyme A + monodemalonylsalvianin (EC 2.3.1.172; 2.3.1.172-RXN)
   enzyme: malonyl-CoA:pelargonidin-3-O-(6-caffeoyl-β-D-glucoside)-5-O-β-D-glucoside 6-O-malonyltransferase, gene not recorded (protein anthocyanin 5-O-glucoside-6'''-O-malonyltransferase); inhibited by Hg2+, N-ethylmaleimide, Cu2+, caffeate (competitive), 4-coumarate (competitive), acetyl-CoA, diethylpyrocarbonate
   enzyme: malonyl-CoA:pelargonidin-3-O-(6-caffeoyl-beta-D-glucoside)-5-O-beta-D-glucoside 6-O-malonyltransferase [Salvia splendens], encoded by Ss5MaT1; located in cytosol
   follows step 3
6. monodemalonylsalvianin + malonyl-CoA => salvianin + coenzyme A (EC 2.3.1.214; RXN-8139)
   enzyme: anthocyanin 5-O-glucoside-4'''-O-malonyltransferase, gene not recorded; inhibited by caffeate, acetyl-CoA, diethylpyrocarbonate, Cu2+, N-ethylmaleimide, bisdemalonylsalvianin, Zn2+, Hg2+, Cd2+, coenzyme A
   enzyme: anthocyanin 5-O-glucoside-4'''-O-malonyltransferase [Salvia splendens], encoded by Ss5MaT2

Genes (5): HGT8, PF3R4, AT208, Ss5MaT1, Ss5MaT2
